Relations of Homo sapiens PGK1 in PhosphoSitePlus, through Pathway Commons

PGK1 controls phosphorylation of AKT1S1 [PMID 12524439, 17130464, 17277771, 17386266, 17517883, 18215133 and 79 more]; BECN1 [PMID 19369195, 23186163, 23312004, 26118643, 28238651, 29313410 and 1 more]; PDK1 [PMID 26942675, 31578148, 32737469, 33212041]; VASP [PMID 8182057, 9685341, 10922374, 11090544, 11748216, 11809855 and 52 more].
PGK1 has its phosphorylation controlled by CSNK2A1 [PMID 30392930]; MAPK1 [PMID 17081983, 18187866, 18212344, 18510355, 18669648, 18707149 and 47 more]; PDPK1 [PMID 18187866, 30029001, 36455998].